Pathway figure: Ocular carotenoid/retinoid metabolism in Drosophila
Paper: Metabolism of Carotenoids and Retinoids Related to Vision. Johannes von Lintig. J Biol Chem. 2012 Jan 13;287(3):1627-1634. PMC3265843, F4
Text mining of the figure suggests these Drosophila melanogaster genes: ninaB, sine, Pdh, hv, rb, pinta

Caption: Ocular carotenoid/retinoid metabolism in Drosophila. A, images of the heads of wild-type flies and sine oculis flies, which lack compound eyes. B, schematic drawing of a longitudinal section through a fly omatidium. The visual cycle of the fly operates between the photoreceptor cells and the secondary pigment cells. Visual pigments are sequestered in rhabdomeres R1–R6 of photoreceptor cells, which express ninaE, and rhabdomers R7 and R8, which express other opsin genes. C, zeaxanthin is converted to one molecule of 11-cis-3-hydroxyretinal and one molecule of all-trans-3-hydroxyretinal by NinaB expressed in neuronal and glial cells. Transport of 11-cis-3-hydroxyretinal to photoreceptors depends on the PINTA protein. The all-trans-3-hydroxyretinal cleavage product is converted to all-trans-3-hydroxyretinol by PDH. A blue light-dependent isomerase reaction mediates 11-cis-3-hydroxyretinol production. 11-cis-3-Hydroxyretinol is then converted to 11-cis-3-hydroxyretinal. The 11-cis-chromophore binds to different fly opsins to form functional visual pigments. Insect visual pigments are bistable, so the opsin-bound chromophore can be isomerized back to the 11-cis geometric state by light. However, a regeneration pathway for the chromophore is required for the released chromophore from internalized rhodopsin. This all-trans-3-hydroxyretinal is converted by PDH into all-trans-3-hydroxyretinol, which can be recycled back to the chromophore by the enzymatic steps described above. hν, one photon.
